3-(2,2,2-trimethylhydrazine)propionate
Gallus gallus, Comparative Toxicogenomics Database, MeSH C050147

Interactions in context:
- SLC22A5 protein results in increased uptake of 3-(2,2,2-trimethylhydrazine)propionate (PMID 18981167)
